BUB3: pathway-derived functional interactions
Reactome functional interaction network. Organism: Homo sapiens.

BUB3 acts on [catalysis, same complex, shared input] RPS27A, UBA52, UBB, UBC.
BUB3 acts on and is acted on by [catalysis, same complex, shared input] ANAPC1, ANAPC10, ANAPC11, ANAPC15, ANAPC16, ANAPC2, ANAPC4, ANAPC5, ANAPC7, BUB1B, CDC16, CDC20, CDC23, CDC26, CDC27, CDK1, MAD2L1, UBE2C, UBE2D1, UBE2E1, UBE2S.
BUB3 is acted on by [catalysis, same complex, shared input] PLK1.
BUB3 is acted on by [catalysis] ADRM1, CCNB1, CCNB2, ESPL1, PSMA1, PSMA2, PSMA3, PSMA4, PSMA5, PSMA6, PSMA7, PSMB1, PSMB2, PSMB3, PSMB4, PSMB5, PSMB6, PSMB7, PSMC1, PSMC2, PSMC3, PSMC4, PSMC5, PSMC6, PSMD1, PSMD11, PSMD12, PSMD13, PSMD14, PSMD2, PSMD3, PSMD6, PSMD7, PSMD8, SEM1.
BUB3 is acted on by [expression control] SUZ12.
BUB3 is functionally linked, without direction, to [same complex, same reaction, shared input] CDC42, DIAPH2.
BUB3 is functionally linked, without direction, to [same complex, shared input] AHCTF1, AURKB, B9D2, BIRC5, BUB1, CDCA5, CDCA8, CENPA, CENPC, CENPE, CENPF, CENPH, CENPI, CENPK, CENPL, CENPM, CENPN, CENPO, CENPP, CENPQ, CENPS, CENPT, CENPU, CKAP5, CLASP1, CLASP2, CLIP1, DSN1, DYNC1H1, DYNC1I1, DYNC1I2, DYNC1LI1, DYNC1LI2, DYNLL1, DYNLL2, EML4, ERCC6L, INCENP, ITGB3BP, KIF18A, KIF2A, KIF2B, KIF2C, KNL1, KNTC1, MAD1L1, MAPRE1, MIS12, NDC80, NDE1, NDEL1, NEK2, NSL1, NUDC, NUF2, NUP107, NUP133, NUP160, NUP37, NUP43, NUP85, NUP98, PAFAH1B1, PDS5A, PDS5B, PMF1, PPP1CC, RAD21, RANBP2, RANGAP1, RCC2, RPS27, SEC13, SEH1L, SGO1, SGO2, SKA1, SKA2, SMC1A, SMC3, SPC24, SPC25, SPDL1, STAG1, STAG2, TAOK1, TP73, WAPL, XPO1, ZW10, ZWILCH, ZWINT.